1,6-anhydro-N-acetylmuramate degradation in Escherichia coli (strain 55989 / EAEC)

Class: Amino-sugar metabolism

Member: Anhydro-N-acetylmuramic acid kinase, gene anmK (EC55989_1808), UniProt B7L5J3, EC 2.7.1.170
  1,6-anhydro-N-acetyl-beta-muramate + ATP + H2O = N-acetyl-D-muramate 6-phosphate + ADP + H(+) [RHEA:24952]
  Evidence for the pathway: by sequence model
Member: N-acetylmuramic acid 6-phosphate etherase, gene murQ (EC55989_2717), UniProt B7LCH2, EC 4.2.1.126
  N-acetyl-D-muramate 6-phosphate + H2O = N-acetyl-D-glucosamine 6-phosphate + (R)-lactate [RHEA:26410]
  Evidence for the pathway: by sequence model
